EC 3.4.23.50: human endogenous retrovirus K endopeptidase

Reaction catalysed:
- Processing at the authentic HIV-1 PR recognition site and release of the mature p17 matrix and the p24 capsid protein, as a result of the cleavage of the -SQNY-|-PIVQ- cleavage site
Other names: HERV K10 endopeptidase; HERV K10 retropepsin; human endogenous retrovirus K10 endopeptidase; human endogenous retrovirus K113 protease; human retrovirus K10 retropepsin
Comments:
- Belongs to peptidase family A2.
Class: Hydrolases (EC 3.-.-.-) > Acting on peptide bonds (peptidases) (EC 3.4.-.-) > Aspartic endopeptidases (EC 3.4.23.-)

Swiss-Prot proteins (13 in 1 organisms):
- Homo sapiens (Human): ERVK-9 (P63128), HERVK_113 (P63121), HERV-K104 (P63124), ERVK-10 (P10265), ERVK-18 (P63123), ERVK-19 (P63120), ERVK-21 (P63119), ERVK-24 (P63129), ERVK-25 (P63125), ERVK-6 (Q9Y6I0), ERVK-7 (P63131), ERVK-8 (P63122), ERVK-9 (P63127)
